Ethanol (part 1 of 12)
Rattus norvegicus, Comparative Toxicogenomics Database, MeSH D000431

Ethanol results in increased expression of mRNA:
- Abcc3, Acsl1, Adgrl2, Adh1c, Asgr1, Asgr2, Atp5mc1, Azgp1, C8b, Ca3, Cfd, Chdh, Clns1a, Cpd, Crem, Cyp2a1, Cyp3a23-3a1, Dad1, Dapk3, Dlat, Eef1a1, Egfr, Eif4ebp1, Eif5b, Eno1, Enpp2, Errfi1, Fabp6, Fcgrt, G6pc1, Gale, Glul, Gphn, Hmgcs2, Igf1, Kyat1, Ldlr, Lgals9, Lman1, Met, Mif, Odc1, Parp1, Pck1, Pde3b, Pgam1, Pik3c2g, Ppib, Psmc5, Psmd4, Ptma, Rgn, Rnase4, Scarb1, Serp1, Slc20a2, Slc35b1, Slc4a2, Slco1a4, Stx5, Sult1e1, Tat, Tuba1a, Tubb5, Ugt1a5, Ywhag (PMID 15353170)
- Adcy2, Adcy3, Adcy8, Adcy9, Arrb2, Bad, Camk2d, Dlg4, Elk1, Glrb, Gna12, Gna14, Gna15, Gnai1, Gnai2, Gnal, Gnaq, Gnaz, Gnb2, Gnb4, Gnb5, Gng7, Gria3, Grid1, Grik5, Grin1, Grip2, Gripap1, Grm5, Grm7, Map2k2, Map2k3, Mapk3, Pacsin3, Pde4a, Pde4dip, Pik3ca, Pik3cb, Pik3r1, Pik3r2, Plcb3, Plcb4, Plcd1, Plcg2, Polr2m, Prkar1a, Prkcd, Prkcq, Prkd3, Rela, Slc1a3, Slc1a4, Slc6a5, Slc6a9, Slc8a3, Src, Srr, Stxbp1, Syp, Vamp2, Ykt6 (PMID 20655511)
- Alox15, Anks1b, Ccl22, Chid1, Clic3, Dyrk3, Espnl, Fcer2, Hist1h2an, Ibsp, Ildr1, Mcoln3, Mmp28, Or10aa1, Pcp4, Pde6h, Rps9, RT1-A3, RT1-M2, RT1-M6-2, RT1-T24-4, Slc29a2, Tmem169, Tnfsf4, Tuba3b, Zfp709l1 (PMID 31078653)
- Ahr, Apaf1, Arnt, Casp9, Cox4i1, Creb1, Cyp1a1, Cyp1a2, Cyp1b1, Cyp2a2, Cyp2b1, Cyp2b2, Cyp4b1, Ephx1, Fmo3, Gstm1, Gstp1, Hif1a, Hsp90aa1, Nqo1, Nr1h3, Ppara, Tank, Tp53, Xdh (PMID 23273579)
- Aldoa, Anxa3, Apoc3, Ctse, Cyp2c6, F2r, Gnpat, Gnrhr, Gtf2a2, Gusb, Ldha, Mapk12, Mlx, Mtpn, Nptxr, Nr3c2, Nt5e, Pcbd1, Pxmp4, Sqle, Timm44, Vamp3 (PMID 17920746)
- Acad8, Ddx24, Gal, Kcna1, Klf9, Mal, Map1b, Mutyh, Myh3, Ntm, Nxph3, Opcml, Sult1a1, Tac1, Zc3h13 (PMID 17618662)
- Aldh1a1, Bhmt, Ccn2, Cited2, Got1, Gstm3, Gstt3, Il6r, Inmt, Mapk1, Oat, Obp3, Ppargc1a, Rarb (PMID 16098508)
- Cd34, Cd44, Cyp19a1, Esr1, Fgfr4, Klf4, Nanog, Nes, Pou5f1, Prom1, Pttg1, Sox2, Vim (PMID 29769550)
- Acly, Acot2, Apob, Cox6c, Cyb5a, Dao, Egr1, Fmo1, Hao2, Mug1, Pdcl, Sds (PMID 16946407)
- Apex1, Chrna7, Dpysl3, Eomes, Gria1, Grin2b, Il18, Sst, Tgfb2 (PMID 34547370)
- Atf3, Atf4, Ddit3, Hsp90b1, Hspa5 (PMID 28119953)
- Ccnd2, Gria2, Il1a, Slc17a6, Tgfb3 (PMID 35227807)
- Acaca, Fas, Scd, Srebf1 (PMID 19371623)
- Acta2, Fasn, Tgfb1, Timp1 (PMID 22413959)
- Epor, Il13, Il1r1, Lifr (PMID 16698589)
- ABCB1, Akt1, Pfkfb3 (PMID 35608386)
- Abcg2, Nr1i2, Slco2b1 (PMID 34217791)
- Acacb, Dgat1, Dgat2 (PMID 24146112)
- Col1a1, Fos, Jun (PMID 12065697)
- Cox8b, Gpx4, Sod1 (PMID 23155471)
- Cxcl2, Pdgfrb, Trib3 (PMID 20116195)
- Cyp2c11, Cyp2d1, Cyp2d2 (PMID 35301062)
- Gabrb1, Gabrb2, Hsd11b2 (PMID 32437893)
- Mt1a, Mt2, Tnf (PMID 15475485)
- Myd88, Pnpla2, Ticam1 (PMID 26115886)
- Pparg, Sirt1, Sirt3 (PMID 18793633)
- Abca1, Abcg1 (PMID 17478430)
- Ace, Cdh11 (PMID 29548890)
- Agtr1a, Nppc (PMID 25151222)
- Aif1, Ccl2 (PMID 30098312)
- Bdnf, Drd2 (PMID 18713641)
- Cd14, Tlr4 (PMID 20861358)
- Cdkn1a, Nppa (PMID 11181050)
- Cebpa, Hsd11b1 (PMID 26188107)
- Crh, Pomc (PMID 16925589)
- Crp, Mlxipl (PMID 27989594)
- Gad1, Slc32a1 (PMID 15729141)
- Htr1a, Nr3c1 (PMID 18672336)
- Il6, Pthlh (PMID 22280800)
- Ly96, Traf6 (PMID 28852734)
- Mt1a, Ppard (PMID 26854922)
- Nos2, Nos3 (PMID 19615717)
- Orai1, Stim1 (PMID 26033013)
- Plat, Plau (PMID 17478321)
- Akt2 (PMID 32535229)
- Bax (PMID 12003908)
- Bcl2 (PMID 22446813)
- Cacna1c (PMID 27905406)
- Casp3 (PMID 19815060)
- Casp8 (PMID 36085217)
- Col10a1 (PMID 36174738)
- Col2a1 (PMID 34565211)
- Ctsb (PMID 7738427)
- Cyp2e1 (PMID 21999510)
- Ep300 (PMID 31887396)
- Fn1 (PMID 31039417)
- Gclc (PMID 10978506)
- Hdac1 (PMID 34454011)
- Hmox1 (PMID 26460608)
- HOTAIR (PMID 37024064)
- Hsp90ab1 (PMID 16784954)
- Hspa1l (PMID 25637687)
- Igfbp1 (PMID 12394292)
- Il1b (PMID 17887948)
- Klf6 (PMID 22486562)
- Mecp2 (PMID 25409090)
- Mmp9 (PMID 17603938)
- Myc (PMID 12370848)
- Nfkb1 (PMID 30372842)
- Ngf (PMID 23770283)
- Prl (PMID 12824819)
- Ptgs2 (PMID 17067360)
- Rbp1 (PMID 11509816)
- Sod2 (PMID 10787391)
- Spp1 (PMID 18703563)
- Tgm2 (PMID 10801782)
- Tnfrsf11b (PMID 27338645)
- Ucp2 (PMID 32087266)

Ethanol results in decreased expression of mRNA:
- Adcy10, Adcy5, Adcy6, Adcyap1, Adcyap1r1, Arrb1, Calm1, Calm2, Calm3, Camk2a, Camk2b, Cavin3, Creb1, Creb3, Crebbp, Glra2, Glra3, Gna11, Gnao1, Gng10, Gng3, Gng5, Gng8, Gria1, Gria2, Gria4, Grid2, Grik1, Grik3, Grik4, Grin2a, Grin2b, Grin2c, Grin2d, Grin3a, Grin3b, Grina, Grip1, Grm1, Grm3, Grm4, Grm6, Grm8, Homer1, Homer2, Jun, Map2k1, Nfatc4, Nfkbia, Nos1, Pacsin2, Pde4b, Pde4d, Phgdh, Pik3r3, Plce1, Plcl1, Ppp3ca, Ppp3cb, Ppp3cc, Ppp3r1, Prkaca, Prkacb, Prkar2b, Prkca, Prkce, Prkcg, Prkci, Prkcz, Rack1, Rps6ka1, Slc15a1, Slc17a6, Slc17a7, Slc1a2, Slc1a5, Slc1a6, Slc25a18, Slc25a22, Slc25a4, Slc30a3, Slc36a1, Slc38a5, Snap25, Stx1a, Stx1b, Syngap1, Vamp1, Vamp3 (PMID 20655511)
- Acan, Adam17, Ak3, Aldh1l1, Atg3, Atp6ap1, Bsg, C1qb, Clec10a, Col1a1, Col2a1, Cryab, Cyba, Dnm2, Eif2b4, Fabp5, Fosl2, Ggcx, Hbb-b1, Hgs, Hibadh, Hnrnpa1, Hspb6, Il6r, Kcnc3, Kdm3a, Mfge8, Mmp13, Mmp23, Myl2, Myl3, Myo1e, Nfyc, Nsfl1c, Olr59, Otx1, P2rx6, Pam, Pcyt2, Pi4kb, Pmp22, Ppp2r2a, Prl8a2, Psma1, Ptma, Pxmp2, Rab26, Rab2a, Serpinh1, Sh2b1, Slc2a1, Slc34a3, Slc7a8, Smad2, Snca, Spink1, Spn, Ssr4, Stk10, Syk, Tdo2, Thbd, Timm17a, Tmsb15b2, Tubb2b, Ugdh, Vps33b, Yy1 (PMID 17920746)
- Akr1b1, Arnt, Bcl2, Bst1, Btg2, Cdc34, Cdh17, Chrna7, Clk3, Cox6a2, Cyp4b1, Cyp7b1, Dio1, Foxq1, Gfra1, Hmgb2, Kcnh4, Sh2b3, Lyn, Nfix, Nr2f1, Nrp1, Nup98, Obp3, Or8c18, Pcm1, Pdk4, Phkg2, Plau, Ppp1r2, Pter, Ptpro, Sds, Sec22a, Slc10a2, Syngr1, Tap1, Tep1, Trip10, Usf1 (PMID 15353170)
- Alb, Aldh18a1, Atp5pb, Cttn, Fam50a, Kcng1, Klhl40, Krt81, Mir23a, Or6k2, Ovol1, Pcsk1n, Scd (PMID 31078653)
- Arrdc3, Bcl2l1, Camk2g, Cxcl1, Cyp2a3, Hsp90aa1, Itga1, Lbp, Lepr, Sqstm1, Srebf1, Tank, Tnfaip2 (PMID 16098508)
- Cdk1, Cdkn1a, Cdkn2c, Cntf, Dcx, Ercc1, Fos, Gsta5, Mapk1, Pcna, Pvalb (PMID 34547370)
- Anapc4, Arc, Atp5f1a, Calb1, Cops6, Pcbp1, Prkar1a, Rps8, Timm10b, Vim (PMID 17618662)
- Ace2, Agtr2, Gdnf, Mas1, Pax2, Pik3ca, Ret (PMID 29548890)
- Atox1, Bad, Cyp2c11, Esr1, Gsta2, Gstk1, Rxra (PMID 23273579)
- Agtr1a, Alpl, Bglap, Runx2, Spp1 (PMID 31887396)
- Bax, Casp3, Ccna1, Cdk2 (PMID 32497709)
- Cd27, Csf1, Il1r2, Il6r (PMID 16698589)
- Abcg1, Akt1, Igf1r (PMID 31226463)
- Acaa1a, Acsl1, Adipor2 (PMID 26115886)
- Anxa1, Lcn2, Nr1h4 (PMID 16946407)
- Birc2, Birc3, Xiap (PMID 16687129)
- Erg, Pthlh, Tnc (PMID 36174738)
- Gabra1, Gabra3, Gabrg2 (PMID 14684873)
- Acox1, Cpt1a (PMID 24146112)
- Adipoq, Pparg (PMID 24412557)
- Calb2, Mcm6 (PMID 35227807)
- Cnr1, Grin1 (PMID 18713641)
- Dbn1, Syp (PMID 28385499)
- Gap43, Nr3c1 (PMID 15940294)
- Gfap, Tubb3 (PMID 16770775)
- Hmox1, Nfe2l2 (PMID 30372842)
- Kcnc2, Kcnc4 (PMID 21234782)
- Ldlr, Scarb1 (PMID 31075344)
- Sox9, Tgfbr1 (PMID 29617878)
- Abca1 (PMID 26220516)
- Avp (PMID 21533237)
- Bdnf (PMID 17685400)
- Chat (PMID 17045751)
- Crh (PMID 22039522)
- Cyp3a2 (PMID 26109895)
- Cyp4a1 (PMID 26854922)
- Drd2 (PMID 29205397)
- Gabra2 (PMID 1711815)
- Hsd11b2 (PMID 29802914)
- Hspb1 (PMID 16784954)
- Igf1 (PMID 24275070)
- Il10 (PMID 17887948)
- Il4 (PMID 20116195)
- Mir122 (PMID 37024064)
- Mmp2 (PMID 23274713)
- Npy (PMID 11095510)
- Nr3c2 (PMID 16925589)
- Nr5a1 (PMID 34454011)
- Pomc (PMID 25409090)
- Ppara (PMID 18703563)
- Sirt1 (PMID 24769256)
- Star (PMID 26188107)
- Tfeb (PMID 30368987)

Ethanol results in increased expression of protein:
- Aldob, C9, Cfh, Cyp2d5, Cyp2e1, Dhtkd1, Dlat, Dld, Dlst, Eef1b2, Eef1d, Eef1g, Eif3b, Eif3k, Hpx, Ogdh, Ogdhl, Pdha1, Pdhb, Pecr, Ppib, Psmd7, Pzp2, Rdh7, Rps2, Rps27a, Rps8, Rrbp1, Rtcb, Tubb3, Vat1, Vtn (PMID 19609968)
- Actg1, Cct2, Dpysl5, Gapdh, Got1, Map2k1, Mdh1, Nans, Nme2, Psma4, Psmd11, Rtraf, Tpi1, Tuba1a, Tuba4a, Tubb2b (PMID 23702218)
- Cd34, Cyp19a1, Fgfr1, Klf4, Mki67, Nes, Pou5f1, Prl, Prom1, Pttg1, Sox2, Tp53 (PMID 29769550)
- Acsl1, Alb, Aldh2, Ca1, Casq1, Eno3, Glud1, Krt10, Mb (PMID 23200777)
- Ddit3, G6pc1, Hdac4, Hdac5, Hdac7, Pck1, Sirt2 (PMID 23544086)
- Atf6, Casp9, Hspa5, Krt18, Parp1, Tp53 (PMID 24146112)
- Bax, Orai1, Stim1 (PMID 26033013)
- Bdnf, Gdnf, Ngf (PMID 23770283)
- Col3a1, Mpo, Smad3 (PMID 23274713)
- Cox8b, Gpx4, Sod1 (PMID 23155471)
- Cyp1a1, Cyp1a2, Cyp2b1 (PMID 26747958)
- Edn1, Ifng, Il1b (PMID 25289771)
- Fabp4, Lpl, Pparg (PMID 37024064)
- Gja1, Tnni3, Vim (PMID 33645892)
- Myd88, Ptgs2, Tlr4 (PMID 22525864)
- Abca1, Abcg1 (PMID 17478430)
- Ace, Agt (PMID 31887396)
- Acta2, Tgfb1 (PMID 21172400)
- Aqp4, Pla2g2a (PMID 25029343)
- Atf3, Atf4 (PMID 28119953)
- Ccl3, Tnc (PMID 30368987)
- Ccnd1, Pcna (PMID 18506933)
- Crp, Mlxipl (PMID 27989594)
- Cybb, Ncf1 (PMID 21704112)
- Fas, Faslg (PMID 29339218)
- Folr1, Slc19a1 (PMID 17449590)
- Gpt, Sod2 (PMID 24769256)
- Grik2, Grin1 (PMID 12045474)
- Gsr, Sirt1 (PMID 32894639)
- Gstp1, Tnf (PMID 18271918)
- Hmgb1, Pla2g4a (PMID 29339456)
- Mmp2, Timp2 (PMID 12524413)
- Nox1, Nox4 (PMID 26522475)
- Ache (PMID 30372842)
- Actg2 (PMID 16043492)
- Alpl (PMID 36453646)
- Arf6 (PMID 20133374)
- Cacna1c (PMID 27905406)
- Casp3 (PMID 12218695)
- Cd14 (PMID 28852734)
- Col10a1 (PMID 36174738)
- Cort (PMID 27338645)
- Cyp4a1 (PMID 20116195)
- Des (PMID 31039417)
- Egr1 (PMID 15234257)
- Esr1 (PMID 23591044)
- Fos (PMID 11860963)
- Gata3 (PMID 19428696)
- Gfap (PMID 17888892)
- H2ax (PMID 38259729)
- Hif1a (PMID 35608386)
- Igf1 (PMID 24275070)
- Il6 (PMID 22446813)
- Mecp2 (PMID 25409090)
- Mmp9 (PMID 21360558)
- Mt1a (PMID 15475485)
- Mt2 (PMID 17637929)
- Myc (PMID 12370848)
- Nfkb1 (PMID 37499997)
- Nos2 (PMID 18037914)
- Nos3 (PMID 18284813)
- Nr1i2 (PMID 34217791)
- Pomc (PMID 16925589)
- Prkcb (PMID 22497828)
- Pthlh (PMID 22280800)
- Pycard (PMID 26079697)
- Rela (PMID 27474069)
- Spp1 (PMID 18703563)
- Srebf1 (PMID 12036955)
- Th (PMID 22413959)
- Timp1 (PMID 20465419)
- Ucp2 (PMID 32087266)

Ethanol results in decreased expression of protein:
- Agmat, Aimp2, Aldh16a1, Dhrs4, Ecpas, Ehhadh, Eprs1, Ftcd, Gcdh, Kars1, Pfkl, Prps1, Prps2, Prpsap1, Psmd14, Psme1, Psme2, Rps3, Rps6, Rpsa, Tmt1b, Tpp2, Uchl5, Usp14 (PMID 19609968)
- Actb, Arhgdia, Atp5f1a, Calr, Gnao1, Hebp1, Hspa4, Mtpn, Napa, Ncald, Ndufv2, Prdx2, Txnl1, Ube2n, Uchl1, Vcp, Vdac1 (PMID 23702218)
- Adh1c, Ass1, Cps1, Cth, Cyb5a, Got2, Hsd17b10, Hsd17b4, Hspa5, Ldha, Prdx1, Rgn, Rida (PMID 23200777)
- Afp, Alb, Aprt, Cfl1, Eef1g, Eif4a1, Fabp3, Hspa8, Marcks, Myl3, Nap1l1, Pdia3, Set (PMID 24646710)
- Acadm, Acads, Acsl1, Acsl5, Aldh7a1, Gsr, Ppara (PMID 24146112)
- Actr3, Arhgap5, Iqgap1, Map2, Pak1, Rac1 (PMID 20829428)
- Cdc42, Eea1, Rab11a, Rhoa, Snx9 (PMID 20133374)
- Fabp7, Fgfr2, Gfap, Nefl, Tubb3 (PMID 16770775)
- Actn4, Actr2, Cubn, Tuba4a (PMID 26185205)
- Bglap, Calca, Tnfrsf11b (PMID 23376407)
- Cd40, Cd40lg, Selp (PMID 21574786)
- Col2a1, Erg, Pthlh (PMID 36174738)
- Esr1, Esr2, Fshb (PMID 23591044)
- Abca1, Igf1 (PMID 26220516)
- Adipoq, Adipor2 (PMID 26115886)
- Bcl2l1, Sirt1 (PMID 24769256)
- Bdnf, Ngf (PMID 19100286)
- Dcx, Mki67 (PMID 17067360)
- Hmox1, Sod1 (PMID 25111957)
- Il6, Tnf (PMID 25637687)
- Ldlr, Scarb1 (PMID 31075344)
- Mmp2, Vegfa (PMID 28963034)
- Abcg1 (PMID 31226463)
- Adrb2 (PMID 25151222)
- Agtr1a (PMID 31887396)
- Agtr2 (PMID 29548890)
- Atg5 (PMID 24582693)
- Bcl2 (PMID 25289771)
- Cat (PMID 24296114)
- Chat (PMID 17045751)
- Col11a1 (PMID 37024064)
- Cyp11a1 (PMID 34454011)
- Drd1 (PMID 18713641)
- Ednrb (PMID 16651399)
- Gapdh (PMID 12700235)
- Gpx1 (PMID 37499997)
- Hsd11b2 (PMID 29802914)
- Il10 (PMID 25168850)
- Lhb (PMID 7193248)
- Nfe2l2 (PMID 26460608)
- Nos1 (PMID 18506933)
- Nos3 (PMID 18037914)
- Nppb (PMID 25598224)
- Nr1h4 (PMID 34217791)
- Pla2g6 (PMID 25029343)
- Pomc (PMID 32437893)
- Pparg (PMID 24412557)
- Ppargc1a (PMID 30368987)
- Vcl (PMID 20837132)

Ethanol affects the expression of mRNA:
- Adrb2, Agrn, Arrb2, Atp1b3, Atp2b1, Canx, Capn2, Cdkn1a, Cnr1, Cx3cl1, Enpp2, Gria2, Grip1, Hif1a, Igf2, Igfbp2, Maoa, Map2k1, Mapk1, Mapk14, Mapk9, Nfkb1, Nptxr, Pik3r1, Rab1b, Rb1, Slc1a3, St13, Tfrc (PMID 11772933)
- Akt1, Akt2, Cebpa, Des, Hsd11b1, Hsd11b2, Igf1, Igf1r, Irs2, Nr3c1 (PMID 31039417)
- Aif1, Ccnd2, Chrnb2, Gfap, Gria3, Nqo1, Ntrk2, Reln, Tubb3 (PMID 34547370)
- Cebpb, Hsd3b1, Nr5a1 (PMID 26188107)
- Apob, Hmgcr (PMID 31075344)
- Bax, Bcl2 (PMID 25859307)
- Cyp11a1, Star (PMID 34454011)
- Gpx1, Nr1i3 (PMID 23273579)
- Crh (PMID 18819432)
- Fasn (PMID 32535229)
- Nefh (PMID 22954530)

Ethanol results in increased activity of protein:
- Cyb5a, Cyb5r3, Hmgcr (PMID 28442378)
- Casp8, Casp9 (PMID 25289771)
- Mapk1, Mapk3 (PMID 21999510)
- Mmp2, Mmp9 (PMID 20465419)
- Ache (PMID 23422878)
- Aldh2 (PMID 23500772)
- Casp3 (PMID 12700235)
- Cat (PMID 11747978)
- Cyp2e1 (PMID 15998439)
- Gpt (PMID 25859307)
- Igf1r (PMID 19735724)
- Mpo (PMID 15046732)
- Ncf1 (PMID 22497828)
- Parp1 (PMID 30368987)
- Por (PMID 19788401)
- Ppp2ca (PMID 20224005)
- Rela (PMID 20923693)
- Ren (PMID 22982071)
- Rhoq (PMID 16105861)
- Tgm2 (PMID 10801782)
- Xdh (PMID 35156864)

Ethanol results in decreased activity of protein:
- Lcat, Lpl, Nqo1 (PMID 28442378)
- Aldh1l1 (PMID 16385189)
- Blvrb (PMID 11173977)
- Cat (PMID 11747978)
- Cyp2d1 (PMID 35301062)
- Cyp2e1 (PMID 17299812)
- Gsr (PMID 20020850)
- H6pd (PMID 20923693)
- Hmox1 (PMID 20080166)
- Notch1 (PMID 16770775)
- Ppara (PMID 11022051)
- Sirt1 (PMID 34470993)

Ethanol affects the expression of protein:
- Igf1, Igf1r, Nr3c1 (PMID 31039417)
- Il10, Il6, Tnf (PMID 22178775)
- Aldh2, Cat (PMID 31550440)
- Bax, Bcl2 (PMID 25859307)
- Gfap, Mbp (PMID 17262233)
- Hmgcr (PMID 31075344)

Ethanol affects the localization of protein:
- Bax, Bcl2, Bcl2l1 (PMID 16035105)
- Egr1, Ep300 (PMID 31887396)
- Ran, Ranbp1 (PMID 26185205)
- Apex1 (PMID 38259729)
- Gabra1 (PMID 25456265)
- Ncf1 (PMID 22497828)
- Srebf1 (PMID 19371623)

Ethanol results in increased secretion of protein:
- Cxcl1, Cxcl2 (PMID 16385181)
- Il6, Tnf (PMID 17603938)
- ALT (PMID 26033013)
- Apoe (PMID 17478430)
- Ckm (PMID 24296114)
- Hmgb1 (PMID 26079697)
- Mmp9 (PMID 22257724)
- Pomc (PMID 22236039)

Ethanol results in decreased phosphorylation of protein:
- Akt1, Mapk1, Mapk3, Rps6kb1 (PMID 17685400)
- Insr, Irs1 (PMID 12700235)
- Acaca (PMID 26115886)
- Foxo1 (PMID 29940154)
- Ulk1 (PMID 23448468)

Ethanol results in increased phosphorylation of protein:
- Mapk1, Mapk3, Mapk8 (PMID 19735724)
- Rela, Smad3 (PMID 21172400)
- Eif2ak3 (PMID 26747958)
- Lipe (PMID 26115886)
- Nfkbia (PMID 22063920)

Ethanol results in increased expression of:
- Casp3, Il1b, Tnf (PMID 23422878)
- Il6 (PMID 25859307)
- Mir200b (PMID 36174738)

Ethanol results in increased cleavage of protein:
- Casp8, Casp9 (PMID 25859307)
- Adrm1 (PMID 19609968)
- Casp3 (PMID 14741756)

Ethanol deficiency results in decreased expression of mRNA:
- Gabra1, Gabrg2 (PMID 14684873)
- Gabra6, Gabrd (PMID 17403139)

Ethanol results in increased expression of protein modified form:
- Agt (PMID 22497828)
- Casp1 (PMID 26079697)
- Rela (PMID 28852734)

Ethanol deficiency results in increased expression of mRNA:
- Gabra2, Gabra3, Gabra4 (PMID 14684873)

Ethanol results in decreased secretion of protein:
- Adipoq (PMID 24412557)
- Ins1 (PMID 25456265)

Ethanol affects the activity of protein:
- Cyp2e1 (PMID 17533807)
- Edn1 (PMID 16651399)

Ethanol results in increased expression of protein alternative form:
- Fosb (PMID 18293355)
- Pgr (PMID 23591044)

Ethanol results in decreased acetylation of protein:
- Foxo1, Pck1 (PMID 23544086)

Ethanol deficiency results in increased expression of protein:
- Gabra2 (PMID 17403139)
- Gabra4 (PMID 14684873)

Ethanol results in increased acetylation of protein:
- Ppargc1a, Tp53 (PMID 24769256)

Ethanol results in increased secretion of protein alternative form:
- Agt (PMID 22982071)

Ethanol results in increased secretion of protein modified form:
- Agt (PMID 22497828)

Ethanol affects the secretion of protein:
- Igf1 (PMID 26188107)

Ethanol results in decreased expression of protein modified form:
- Igf1r (PMID 31226463)

Ethanol results in decreased susceptibility to protein:
- Ins1 (PMID 12700235)

Ethanol results in decreased expression of mRNA alternative form:
- Kcnc4 (PMID 21234782)

Ethanol results in decreased expression of protein alternative form:
- Pgr (PMID 23591044)

Ethanol results in decreased secretion of protein alternative form:
- Pomc (PMID 12746300)

Ethanol results in increased methylation of gene:
- Pomc (PMID 25409090)

Ethanol affects the splicing of mRNA:
- Prl (PMID 12824819)

Interactions in context:
- [Ethanol co-treated with Disulfiram] results in decreased activity of ABAT protein (PMID 9591243)
- [Ethanol co-treated with Disulfiram] results in decreased expression of ABAT mRNA (PMID 9591243)
- Ethanol results in increased expression of and affects the localization of ABCA1 protein (PMID 17478430)
- [Aflatoxin B1 co-treated with Ethanol] results in increased expression of ABCB1 mRNA (PMID 35608386)
- Sildenafil Citrate inhibits the reaction [[Aflatoxin B1 co-treated with Ethanol] results in increased expression of ABCB1 mRNA] (PMID 35608386)
- [Aflatoxin B1 co-treated with Ethanol] results in increased expression of ABCG2 mRNA (PMID 35608386)
- Sildenafil Citrate inhibits the reaction [[Aflatoxin B1 co-treated with Ethanol] results in increased expression of ABCG2 mRNA] (PMID 35608386)
- Tadalafil inhibits the reaction [[Aflatoxin B1 co-treated with Ethanol] results in increased expression of ABCG2 mRNA] (PMID 35608386)
- Scopoletin inhibits the reaction [Ethanol results in decreased expression of ACAA1A mRNA] (PMID 26115886)
- Silymarin inhibits the reaction [Ethanol results in decreased expression of ACAA1A mRNA] (PMID 26115886)
- 3-(3,4-dimethoxyphenyl)propenoic acid inhibits the reaction [Ethanol results in decreased phosphorylation of ACACA protein] (PMID 29940154)
- [Dietary Fats co-treated with Ethanol] results in increased expression of ACACA mRNA (PMID 24275070)
- honokiol inhibits the reaction [Ethanol results in increased expression of ACACA mRNA] (PMID 19371623)
- Scopoletin inhibits the reaction [Ethanol results in decreased phosphorylation of ACACA protein] (PMID 26115886)
- Silymarin inhibits the reaction [Ethanol results in decreased phosphorylation of ACACA protein] (PMID 26115886)
- [Dronabinol co-treated with Ethanol] results in increased expression of ACAD8 mRNA (PMID 17618662)
- dioscin inhibits the reaction [Ethanol results in decreased expression of ACADM protein] (PMID 24146112)
- dioscin inhibits the reaction [Ethanol results in decreased expression of ACADS protein] (PMID 24146112)
- 4-(4-((5-(4,5-dimethyl-2-nitrophenyl)-2-furanyl)methylene)-4,5-dihydro-3-methyl-5-oxo-1H-pyrazol-1-yl)benzoic acid inhibits the reaction [Ethanol results in increased expression of ACE mRNA] (PMID 31887396)
- EGR1 protein affects the reaction [Ethanol promotes the reaction [EGR1 protein binds to ACE promoter]] (PMID 31887396)
- EGR1 protein affects the reaction [Ethanol results in increased expression of ACE mRNA] (PMID 31887396)
- Ethanol promotes the reaction [EGR1 protein binds to ACE promoter] (PMID 31887396)
- [Dietary Fats co-treated with Ethanol] results in increased expression of ACHE protein (PMID 30372842)
- Ethanol promotes the reaction [[manganese chloride results in increased abundance of Manganese] which results in increased activity of ACHE protein] (PMID 30844427, 33314588)
- [manganese chloride results in increased abundance of Manganese] promotes the reaction [Ethanol results in increased activity of ACHE protein] (PMID 30844427)
- Melatonin inhibits the reaction [[Dietary Fats co-treated with Ethanol] results in increased expression of ACHE protein] (PMID 30372842)
- Melatonin inhibits the reaction [Ethanol results in increased expression of ACHE protein] (PMID 30372842)
- Resveratrol inhibits the reaction [Ethanol results in increased activity of ACHE protein] (PMID 23422878)
- [Fish Oils co-treated with Ethanol] results in increased expression of ACLY mRNA (PMID 17347304)
- [Fish Oils co-treated with Ethanol] results in increased expression of ACOT1 mRNA (PMID 17347304)
- [Fish Oils co-treated with Ethanol] results in increased expression of ACOT2 mRNA (PMID 17347304)
- dioscin inhibits the reaction [Ethanol results in decreased expression of ACOX1 mRNA] (PMID 24146112)
- [Ethanol co-treated with Fish Oils] results in decreased expression of ACOX1 mRNA (PMID 15016835)
- Scopoletin inhibits the reaction [Ethanol results in decreased expression of ACOX1 mRNA] (PMID 26115886)
- dioscin inhibits the reaction [Ethanol results in decreased expression of ACSL1 protein] (PMID 24146112)
- Scopoletin inhibits the reaction [Ethanol results in decreased expression of ACSL1 mRNA] (PMID 26115886)
- Silymarin inhibits the reaction [Ethanol results in decreased expression of ACSL1 mRNA] (PMID 26115886)
- dioscin inhibits the reaction [Ethanol results in decreased expression of ACSL5 protein] (PMID 24146112)
- 8-(4-methoxyphenyl)-4-oxo-4,6,7,8-tetrahydroimidazo(2,1-c)(1,2,4)triazine-3-carbohydrazide inhibits the reaction [Ethanol results in increased expression of ACTA2 protein] (PMID 22063920)
- Betulinic Acid inhibits the reaction [Ethanol results in increased expression of ACTA2 protein] (PMID 21172400)
- betulin inhibits the reaction [Ethanol results in increased expression of ACTA2 protein] (PMID 21172400)
- [Carbon Tetrachloride co-treated with Ethanol] results in increased expression of ACTA2 mRNA (PMID 30543783)
- [Carbon Tetrachloride co-treated with Ethanol] results in increased expression of ACTA2 protein (PMID 30543783)
- [Carbon Tetrachloride co-treated with lard co-treated with Ethanol] results in increased expression of ACTA2 protein (PMID 17223571)
- Carvedilol inhibits the reaction [Ethanol results in increased expression of ACTA2 mRNA] (PMID 22413959)
- Carvedilol inhibits the reaction [Ethanol results in increased expression of ACTA2 protein] (PMID 22413959)
- Colchicine inhibits the reaction [Ethanol results in increased expression of ACTA2 protein] (PMID 22446813)
- Drugs, Chinese Herbal inhibits the reaction [Ethanol results in increased expression of ACTA2 protein] (PMID 22446813)
- Ethanol affects the reaction [Dietary Fats affects the expression of ACTA2 protein] (PMID 31811911)
- Ethanol affects the reaction [ochratoxin A results in increased expression of ACTA2 protein] (PMID 16622519)
- homoorientin inhibits the reaction [Ethanol results in increased expression of ACTA2 protein] (PMID 22446813)
- methyl ferulate inhibits the reaction [[Carbon Tetrachloride co-treated with Ethanol] results in increased expression of ACTA2 mRNA] (PMID 30543783)
- methyl ferulate inhibits the reaction [[Carbon Tetrachloride co-treated with Ethanol] results in increased expression of ACTA2 protein] (PMID 30543783)
- Verapamil inhibits the reaction [[Carbon Tetrachloride co-treated with lard co-treated with Ethanol] results in increased expression of ACTA2 protein] (PMID 17223571)
- Vitamin A results in decreased expression of [Ethanol results in increased expression of ACTG2 protein] (PMID 16043492)
- N-methyl-N-(6-methoxy-1-phenyl-1,2,3,4-tetrahydronaphthalen-2-ylmethyl)aminomethylcarboxylic acid inhibits the reaction [Ethanol results in decreased expression of ADCY10 mRNA] (PMID 20655511)
- N-methyl-N-(6-methoxy-1-phenyl-1,2,3,4-tetrahydronaphthalen-2-ylmethyl)aminomethylcarboxylic acid inhibits the reaction [Ethanol results in decreased expression of ADCYAP1 mRNA] (PMID 20655511)
- Acetylcysteine inhibits the reaction [Ethanol results in increased expression of ADH1 mRNA] (PMID 20705415)
- Buthionine Sulfoximine promotes the reaction [Ethanol results in increased expression of ADH1 mRNA] (PMID 20705415)
- Ethanol results in increased expression of and results in increased activity of ADH1 protein (PMID 25111957)
- Oleanolic Acid inhibits the reaction [Ethanol results in increased expression of and results in increased activity of ADH1 protein] (PMID 25111957)
- ADIPOQ protein inhibits the reaction [Ethanol promotes the reaction [Lipopolysaccharides results in increased expression of CXCL10 mRNA]] (PMID 20861358)
- ADIPOQ protein inhibits the reaction [Ethanol promotes the reaction [Lipopolysaccharides results in increased expression of IFNB1 mRNA]] (PMID 20861358)
- ADIPOQ protein inhibits the reaction [Ethanol promotes the reaction [Lipopolysaccharides results in increased expression of TNF mRNA]] (PMID 20052772)
- ADIPOQ protein inhibits the reaction [Ethanol results in decreased expression of ATG5 protein] (PMID 24582693)
- ADIPOQ protein inhibits the reaction [Ethanol results in increased expression of TLR4 mRNA] (PMID 20861358)
- ADIPOR1 protein promotes the reaction [Ethanol promotes the reaction [ADIPOQ protein results in increased expression of IL10 mRNA]] (PMID 20052772)
- Ethanol inhibits the reaction [GHRP-6, Lys(3)- results in increased secretion of ADIPOQ protein] (PMID 32171850)
- Ethanol inhibits the reaction [Rosiglitazone results in increased secretion of ADIPOQ protein] (PMID 24412557)
- Ethanol promotes the reaction [ADIPOQ protein results in increased expression of HMOX1 mRNA] (PMID 20052772)
- Ethanol promotes the reaction [ADIPOQ protein results in increased expression of HMOX1 protein] (PMID 20052772)
- Ethanol promotes the reaction [ADIPOQ protein results in increased expression of IL10 mRNA] (PMID 20052772)
- Ethanol promotes the reaction [ADIPOQ protein results in increased expression of IL10 protein] (PMID 20052772)
- Ethanol promotes the reaction [ADIPOQ protein results in increased expression of SOCS3 mRNA] (PMID 20052772)
- [Ethanol results in decreased expression of PPARG protein] which results in decreased expression of ADIPOQ protein (PMID 24412557)
- IL10 protein promotes the reaction [ADIPOQ protein inhibits the reaction [Ethanol promotes the reaction [Lipopolysaccharides results in increased expression of TNF mRNA]]] (PMID 20052772)
- IL10 protein promotes the reaction [Ethanol promotes the reaction [ADIPOQ protein results in increased expression of HMOX1 mRNA]] (PMID 20052772)
- SB 203580 inhibits the reaction [Ethanol results in decreased secretion of ADIPOQ protein] (PMID 24412557)
- Scopoletin inhibits the reaction [Ethanol results in decreased expression of ADIPOQ mRNA] (PMID 26115886)
- Scopoletin inhibits the reaction [Ethanol results in decreased expression of ADIPOQ protein] (PMID 26115886)
- Silymarin inhibits the reaction [Ethanol results in decreased expression of ADIPOQ mRNA] (PMID 26115886)
- Silymarin inhibits the reaction [Ethanol results in decreased expression of ADIPOQ protein] (PMID 26115886)
- Scopoletin inhibits the reaction [Ethanol results in decreased expression of ADIPOR2 mRNA] (PMID 26115886)
- Scopoletin inhibits the reaction [Ethanol results in decreased expression of ADIPOR2 protein] (PMID 26115886)
- Silymarin inhibits the reaction [Ethanol results in decreased expression of ADIPOR2 mRNA] (PMID 26115886)
- Silymarin inhibits the reaction [Ethanol results in decreased expression of ADIPOR2 protein] (PMID 26115886)
- ADORA2A protein affects the reaction [[moxonidine binds to and results in increased activity of NISCH protein] which results in decreased susceptibility to Ethanol] (PMID 22613216)
- Ethanol inhibits the reaction [[Phenylephrine results in increased activity of ADRA1A protein] which results in increased phosphorylation of EIF4EBP1 protein] (PMID 12935885)
- Ethanol inhibits the reaction [[Phenylephrine results in increased activity of ADRA1A protein] which results in increased phosphorylation of MTOR protein] (PMID 12935885)
- Ethanol inhibits the reaction [[Phenylephrine results in increased activity of ADRA1A protein] which results in increased phosphorylation of RPS6KB1 protein] (PMID 12935885)
- Losartan inhibits the reaction [Ethanol results in increased secretion of AGT protein alternative form] (PMID 22982071)
- [Fish Oils co-treated with Ethanol] results in increased expression of AGTPBP1 mRNA (PMID 17347304)
- Ethanol affects the reaction [Dietary Fats affects the expression of AGTR1 mRNA] (PMID 31811911)
- Ethanol affects the reaction [Dietary Fats affects the expression of AGTR1 protein] (PMID 31811911)
- Ethanol affects the reaction [Dietary Fats affects the expression of AGTR2 mRNA] (PMID 31811911)
- Ethanol affects the reaction [Dietary Fats affects the expression of AGTR2 protein] (PMID 31811911)
- [Ethanol co-treated with Disulfiram] results in decreased activity of AGXT2 protein (PMID 9591243)
- cyclohexyl carbamic acid 3'-carbamoylbiphenyl-3-yl ester inhibits the reaction [Ethanol results in increased expression of AIF1 mRNA] (PMID 30098312)
- [Fish Oils co-treated with Ethanol] results in increased expression of AKR1C12 mRNA (PMID 17347304)
